Swainston2016 - Reconstruction of human metabolic network (Recon 2.2) (BioModels MODEL1603150001): Transport, extracellular (part 1 of 15)
Organism: Homo sapiens
1472 reactions and 242 genes.

1. FMNALKPle
   H2O + FMN(3-) -> phosphate + riboflavin  (extracellular space)
   Genes: ACP1 [HGNC:122] or ALPI [HGNC:437]

2. riboflavin transport (ATP dependent)
   H2O [cytoplasm] + ATP(4-) [cytoplasm] + riboflavin [extracellular space] -> ADP(3-) [cytoplasm] + H+ [cytoplasm] + phosphate [cytoplasm] + riboflavin [cytoplasm]
   Genes: SLC52A3 [HGNC:16187]
   Evidence: PMID 8304455
   Note: _01-25-05 IT based on SAid et al., 1994, Am. Physiol. Soc., G15-G21.

3. Postulated transport reaction
   riboflavin [extracellular space] <-> riboflavin [cytoplasm]
   Evidence: PMID 10049700, 10574970, 11389679, 11557028, 11564694, 12824232, 12930836, 14574404, 16288981, 911815

4. release of riboflavin into the portal blood.
   H2O [cytoplasm] + ATP(4-) [cytoplasm] + riboflavin [cytoplasm] -> ADP(3-) [cytoplasm] + H+ [cytoplasm] + phosphate [cytoplasm] + riboflavin [extracellular space]
   Genes: SLC52A2 [HGNC:30224] or SLC52A1 [HGNC:30225]
   Evidence: PMID 20463145, 21854757, 24653705
   Note: both entry and exit of riboflavin from the enterocytes in energy dependant and Na+ independant. Carrier protein mediated. RIBFLVte rxn in the IEC reconstruction can be modified for GPR, since RFT3 is expressed only in brain. hRFT3, which could play an i

5. (R)-Pantetheine Amidohydrolase, EC 3.5.1.92
   H2O + pantetheine -> pantothenic acid + cysteaminium  (extracellular space)

6. Cysteamine:Oxygen Oxidoreductase, Extracellular, EC 1.13.11.19
   dioxygen + cysteaminium -> H+ + hypotaurine  (extracellular space)

7. Pantothenate sodium symporter  II
   H2O [cytoplasm] + ATP(4-) [cytoplasm] + sodium(1+) [extracellular space] + pantothenic acid [extracellular space] -> ADP(3-) [cytoplasm] + H+ [cytoplasm] + phosphate [cytoplasm] + sodium(1+) [cytoplasm] + pantothenic acid [cytoplasm]
   Genes: SLC5A6 [HGNC:11041]
   Evidence: PMID 10329687, 10334869, 12646417, 15561972, 9516450
   Note: _01-25-05 based on Wang et al., JBC, 1999,1 274(21), 14875-14888. IT 03-07-05:replaced IT: now based on Balamurugan et al, 2005, Am J Physiol Renal Physiol, 288, F823-831,2005

8. bicarbonate transport (Na/HCO3 1:2 cotransport)
   2 hydrogencarbonate [extracellular space] + sodium(1+) [extracellular space] <-> 2 hydrogencarbonate [cytoplasm] + sodium(1+) [cytoplasm]
   Genes: SLC4A4 [HGNC:11030] or SLC4A5 [HGNC:18168]
   Evidence: PMID 14722772

9. bilirubin beta-diglucuronide transport via bicarbonate countertransport
   hydrogencarbonate [cytoplasm] + bis(beta-glucosyluronate)bilirubin [extracellular space] <-> hydrogencarbonate [extracellular space] + bis(beta-glucosyluronate)bilirubin [cytoplasm]
   Genes: SLCO1B1 [HGNC:10959]
   Evidence: PMID 10358072, 12507753, 9334206

10. bilirubin beta-diglucuronide transport MDR
   H2O [cytoplasm] + ATP(4-) [cytoplasm] + bis(beta-glucosyluronate)bilirubin [cytoplasm] -> ADP(3-) [cytoplasm] + H+ [cytoplasm] + phosphate [cytoplasm] + bis(beta-glucosyluronate)bilirubin [extracellular space]
   Genes: ABCC1 [HGNC:51] or ABCC2 [HGNC:53] or ABCC3 [HGNC:54]

11. Resistance-Nodulation-Cell Division (RND) TCDB:2.A.60.1.5
   hydrogencarbonate [cytoplasm] + bis(beta-glucosyluronate)bilirubin [extracellular space] + glutathionate(1-) [cytoplasm] <-> hydrogencarbonate [extracellular space] + bis(beta-glucosyluronate)bilirubin [cytoplasm] + glutathionate(1-) [extracellular space]
   Genes: SLCO1B1 [HGNC:10959]
   Evidence: PMID 11076394, 11076396, 14579113

12. Resistance-Nodulation-Cell Division (RND) TCDB:2.A.60.1.5
   hydrogencarbonate [cytoplasm] + bis(beta-glucosyluronate)bilirubin [extracellular space] + glutathionyl-leuc4 [cytoplasm] <-> hydrogencarbonate [extracellular space] + bis(beta-glucosyluronate)bilirubin [cytoplasm] + glutathionyl-leuc4 [extracellular space]
   Genes: SLCO1B1 [HGNC:10959]
   Evidence: PMID 11076396, 14579113

13. Resistance-Nodulation-Cell Division (RND) TCDB:2.A.60.1.14
   hydrogencarbonate [cytoplasm] + Cholate c [extracellular space] + glutathionyl-leuc4 [cytoplasm] <-> hydrogencarbonate [extracellular space] + Cholate c [cytoplasm] + glutathionyl-leuc4 [extracellular space]
   Genes: SLCO1A2 [HGNC:10956]
   Evidence: PMID 11076394, 11076396, 14579113

14. Resistance-Nodulation-Cell Division (RND) TCDB:2.A.60.1.14
   hydrogencarbonate [cytoplasm] + glycocholate [extracellular space] + glutathionyl-leuc4 [cytoplasm] <-> hydrogencarbonate [extracellular space] + glycocholate [cytoplasm] + glutathionyl-leuc4 [extracellular space]
   Genes: SLCO1A2 [HGNC:10956]
   Evidence: PMID 11076394, 11076396, 14579113

15. Resistance-Nodulation-Cell Division (RND) TCDB:2.A.60.1.14
   hydrogencarbonate [cytoplasm] + chenodeoxycholate [extracellular space] + glutathionyl-leuc4 [cytoplasm] <-> hydrogencarbonate [extracellular space] + chenodeoxycholate [cytoplasm] + glutathionyl-leuc4 [extracellular space]
   Genes: SLCO1A2 [HGNC:10956]
   Evidence: PMID 11076394, 11076396, 14579113

16. ATP-binding Cassette (ABC) TCDB:3.A.1.208.2
   H2O [cytoplasm] + ATP(4-) [cytoplasm] + chenodeoxycholate [cytoplasm] -> ADP(3-) [cytoplasm] + H+ [cytoplasm] + phosphate [cytoplasm] + chenodeoxycholate [extracellular space]
   Genes: ABCC2 [HGNC:53]
   Evidence: PMID 14716480, 15209530, 15297262

17. Glycoside-Pentoside-Hexuronide (GPH):Cation Symporter TCDB:2.A.28.1.1
   2 sodium(1+) [extracellular space] + chenodeoxycholate [extracellular space] -> 2 sodium(1+) [cytoplasm] + chenodeoxycholate [cytoplasm]
   Genes: SLC10A1 [HGNC:10905]
   Evidence: PMID 11076396, 11819755, 17404808, 6384004

18. Resistance-Nodulation-Cell Division (RND) TCDB:2.A.60.1.14
   hydrogencarbonate [cytoplasm] + chenodeoxycholate [extracellular space] + S-(2,4-dinitrophenyl)glutathione [cytoplasm] <-> hydrogencarbonate [extracellular space] + chenodeoxycholate [cytoplasm] + S-(2,4-dinitrophenyl)glutathione [extracellular space]
   Genes: SLCO1A2 [HGNC:10956]
   Evidence: PMID 11076394, 11076396, 14579113

19. Resistance-Nodulation-Cell Division (RND) TCDB:2.A.60.1.14
   hydrogencarbonate [cytoplasm] + chenodeoxycholate [extracellular space] + S-glutathionyl-ethacrynic-acid [cytoplasm] <-> hydrogencarbonate [extracellular space] + chenodeoxycholate [cytoplasm] + S-glutathionyl-ethacrynic-acid [extracellular space]
   Genes: SLCO1A2 [HGNC:10956]
   Evidence: PMID 11076394, 11076396, 14579113

20. Resistance-Nodulation-Cell Division (RND) TCDB:2.A.60.1.14
   hydrogencarbonate [cytoplasm] + Cholate c [extracellular space] + S-glutathionyl-ethacrynic-acid [cytoplasm] <-> hydrogencarbonate [extracellular space] + Cholate c [cytoplasm] + S-glutathionyl-ethacrynic-acid [extracellular space]
   Genes: SLCO1A2 [HGNC:10956]
   Evidence: PMID 11076394, 11076396, 14579113

21. Resistance-Nodulation-Cell Division (RND) TCDB:2.A.60.1.14
   hydrogencarbonate [cytoplasm] + glycocholate [extracellular space] + S-glutathionyl-ethacrynic-acid [cytoplasm] <-> hydrogencarbonate [extracellular space] + glycocholate [cytoplasm] + S-glutathionyl-ethacrynic-acid [extracellular space]
   Genes: SLCO1A2 [HGNC:10956]
   Evidence: PMID 11076394, 11076396, 14579113

22. Resistance-Nodulation-Cell Division (RND) TCDB:2.A.60.1.14
   hydrogencarbonate [cytoplasm] + taurocholate [extracellular space] + S-glutathionyl-ethacrynic-acid [cytoplasm] <-> hydrogencarbonate [extracellular space] + taurocholate [cytoplasm] + S-glutathionyl-ethacrynic-acid [extracellular space]
   Genes: SLCO1A2 [HGNC:10956]
   Evidence: PMID 11076394, 11076396, 14579113

23. Resistance-Nodulation-Cell Division (RND) TCDB:2.A.60.1.14
   hydrogencarbonate [cytoplasm] + taurochenodeoxycholate [extracellular space] + S-glutathionyl-ethacrynic-acid [cytoplasm] <-> hydrogencarbonate [extracellular space] + taurochenodeoxycholate [cytoplasm] + S-glutathionyl-ethacrynic-acid [extracellular space]
   Genes: SLCO1A2 [HGNC:10956]
   Evidence: PMID 11076394, 11076396, 14579113

24. Resistance-Nodulation-Cell Division (RND) TCDB:2.A.60.1.14
   hydrogencarbonate [cytoplasm] + S-glutathionyl-ethacrynic-acid [cytoplasm] + lithocholate [extracellular space] <-> hydrogencarbonate [extracellular space] + S-glutathionyl-ethacrynic-acid [extracellular space] + lithocholate [cytoplasm]
   Genes: SLCO1A2 [HGNC:10956]
   Evidence: PMID 11076394, 11076396, 14579113

25. Resistance-Nodulation-Cell Division (RND) TCDB:2.A.60.1.14
   hydrogencarbonate [cytoplasm] + glutathionate(1-) [cytoplasm] + lithocholate [extracellular space] <-> hydrogencarbonate [extracellular space] + glutathionate(1-) [extracellular space] + lithocholate [cytoplasm]
   Genes: SLCO1A2 [HGNC:10956]
   Evidence: PMID 11076394, 11076396, 14579113

26. Resistance-Nodulation-Cell Division (RND) TCDB:2.A.60.1.14
   hydrogencarbonate [cytoplasm] + glutathionyl-leuc4 [cytoplasm] + lithocholate [extracellular space] <-> hydrogencarbonate [extracellular space] + glutathionyl-leuc4 [extracellular space] + lithocholate [cytoplasm]
   Genes: SLCO1A2 [HGNC:10956]
   Evidence: PMID 11076394, 11076396, 14579113

27. Resistance-Nodulation-Cell Division (RND) TCDB:2.A.60.1.14
   hydrogencarbonate [cytoplasm] + S-(2,4-dinitrophenyl)glutathione [cytoplasm] + lithocholate [extracellular space] <-> hydrogencarbonate [extracellular space] + S-(2,4-dinitrophenyl)glutathione [extracellular space] + lithocholate [cytoplasm]
   Genes: SLCO1A2 [HGNC:10956]
   Evidence: PMID 11076394, 11076396, 14579113

28. Resistance-Nodulation-Cell Division (RND) TCDB:2.A.60.1.14
   hydrogencarbonate [cytoplasm] + Cholate c [extracellular space] + S-(2,4-dinitrophenyl)glutathione [cytoplasm] <-> hydrogencarbonate [extracellular space] + Cholate c [cytoplasm] + S-(2,4-dinitrophenyl)glutathione [extracellular space]
   Genes: SLCO1A2 [HGNC:10956]
   Evidence: PMID 11076394, 11076396, 14579113

29. Resistance-Nodulation-Cell Division (RND) TCDB:2.A.60.1.14
   hydrogencarbonate [cytoplasm] + glycocholate [extracellular space] + S-(2,4-dinitrophenyl)glutathione [cytoplasm] <-> hydrogencarbonate [extracellular space] + glycocholate [cytoplasm] + S-(2,4-dinitrophenyl)glutathione [extracellular space]
   Genes: SLCO1A2 [HGNC:10956]
   Evidence: PMID 11076394, 11076396, 14579113

30. Resistance-Nodulation-Cell Division (RND) TCDB:2.A.60.1.14
   hydrogencarbonate [cytoplasm] + taurocholate [extracellular space] + S-(2,4-dinitrophenyl)glutathione [cytoplasm] <-> hydrogencarbonate [extracellular space] + taurocholate [cytoplasm] + S-(2,4-dinitrophenyl)glutathione [extracellular space]
   Genes: SLCO1A2 [HGNC:10956]
   Evidence: PMID 11076394, 11076396, 14579113

31. Resistance-Nodulation-Cell Division (RND) TCDB:2.A.60.1.14
   hydrogencarbonate [cytoplasm] + taurochenodeoxycholate [extracellular space] + S-(2,4-dinitrophenyl)glutathione [cytoplasm] <-> hydrogencarbonate [extracellular space] + taurochenodeoxycholate [cytoplasm] + S-(2,4-dinitrophenyl)glutathione [extracellular space]
   Genes: SLCO1A2 [HGNC:10956]
   Evidence: PMID 11076394, 11076396, 14579113

32. Resistance-Nodulation-Cell Division (RND) TCDB:2.A.60.1.14
   hydrogencarbonate [cytoplasm] + taurolithocholate [extracellular space] + S-(2,4-dinitrophenyl)glutathione [cytoplasm] <-> hydrogencarbonate [extracellular space] + taurolithocholate [cytoplasm] + S-(2,4-dinitrophenyl)glutathione [extracellular space]
   Genes: SLCO1A2 [HGNC:10956]
   Evidence: PMID 11076394, 11076396, 14579113

33. Resistance-Nodulation-Cell Division (RND) TCDB:2.A.60.1.14
   hydrogencarbonate [cytoplasm] + glutathionate(1-) [cytoplasm] + taurolithocholate [extracellular space] <-> hydrogencarbonate [extracellular space] + glutathionate(1-) [extracellular space] + taurolithocholate [cytoplasm]
   Genes: SLCO1A2 [HGNC:10956]
   Evidence: PMID 11076394, 11076396, 14579113

34. Resistance-Nodulation-Cell Division (RND) TCDB:2.A.60.1.14
   hydrogencarbonate [cytoplasm] + taurolithocholate [extracellular space] + glutathionyl-leuc4 [cytoplasm] <-> hydrogencarbonate [extracellular space] + taurolithocholate [cytoplasm] + glutathionyl-leuc4 [extracellular space]
   Genes: SLCO1A2 [HGNC:10956]
   Evidence: PMID 11076394, 11076396, 14579113

35. Resistance-Nodulation-Cell Division (RND) TCDB:2.A.60.1.14
   hydrogencarbonate [cytoplasm] + taurolithocholate [extracellular space] + S-glutathionyl-ethacrynic-acid [cytoplasm] <-> hydrogencarbonate [extracellular space] + taurolithocholate [cytoplasm] + S-glutathionyl-ethacrynic-acid [extracellular space]
   Genes: SLCO1A2 [HGNC:10956]
   Evidence: PMID 11076394, 11076396, 14579113

36. Resistance-Nodulation-Cell Division (RND) TCDB:2.A.60.1.14
   hydrogencarbonate [cytoplasm] + glycolithocholate [extracellular space] + S-glutathionyl-ethacrynic-acid [cytoplasm] <-> hydrogencarbonate [extracellular space] + glycolithocholate [cytoplasm] + S-glutathionyl-ethacrynic-acid [extracellular space]
   Genes: SLCO1A2 [HGNC:10956]
   Evidence: PMID 11076394, 11076396, 14579113

37. Resistance-Nodulation-Cell Division (RND) TCDB:2.A.60.1.14
   hydrogencarbonate [cytoplasm] + glutathionate(1-) [cytoplasm] + glycolithocholate [extracellular space] <-> hydrogencarbonate [extracellular space] + glutathionate(1-) [extracellular space] + glycolithocholate [cytoplasm]
   Genes: SLCO1A2 [HGNC:10956]
   Evidence: PMID 11076394, 11076396, 14579113

38. Resistance-Nodulation-Cell Division (RND) TCDB:2.A.60.1.14
   hydrogencarbonate [cytoplasm] + glycolithocholate [extracellular space] + glutathionyl-leuc4 [cytoplasm] <-> hydrogencarbonate [extracellular space] + glycolithocholate [cytoplasm] + glutathionyl-leuc4 [extracellular space]
   Genes: SLCO1A2 [HGNC:10956]
   Evidence: PMID 11076394, 11076396, 14579113

39. Resistance-Nodulation-Cell Division (RND) TCDB:2.A.60.1.14
   hydrogencarbonate [cytoplasm] + glycolithocholate [extracellular space] + S-(2,4-dinitrophenyl)glutathione [cytoplasm] <-> hydrogencarbonate [extracellular space] + glycolithocholate [cytoplasm] + S-(2,4-dinitrophenyl)glutathione [extracellular space]
   Genes: SLCO1A2 [HGNC:10956]
   Evidence: PMID 11076394, 11076396, 14579113

40. Resistance-Nodulation-Cell Division (RND) TCDB:2.A.60.1.14
   hydrogencarbonate [cytoplasm] + S-(2,4-dinitrophenyl)glutathione [cytoplasm] + ursodeoxycholate [extracellular space] <-> hydrogencarbonate [extracellular space] + S-(2,4-dinitrophenyl)glutathione [extracellular space] + ursodeoxycholate [cytoplasm]
   Genes: SLCO1A2 [HGNC:10956]
   Evidence: PMID 11076394, 11076396, 14579113

41. Resistance-Nodulation-Cell Division (RND) TCDB:2.A.60.1.14
   hydrogencarbonate [cytoplasm] + glutathionate(1-) [cytoplasm] + ursodeoxycholate [extracellular space] <-> hydrogencarbonate [extracellular space] + glutathionate(1-) [extracellular space] + ursodeoxycholate [cytoplasm]
   Genes: SLCO1A2 [HGNC:10956]
   Evidence: PMID 11076394, 11076396, 14579113

42. Resistance-Nodulation-Cell Division (RND) TCDB:2.A.60.1.14
   hydrogencarbonate [cytoplasm] + glutathionyl-leuc4 [cytoplasm] + ursodeoxycholate [extracellular space] <-> hydrogencarbonate [extracellular space] + glutathionyl-leuc4 [extracellular space] + ursodeoxycholate [cytoplasm]
   Genes: SLCO1A2 [HGNC:10956]
   Evidence: PMID 11076394, 11076396, 14579113

43. Resistance-Nodulation-Cell Division (RND) TCDB:2.A.60.1.14
   hydrogencarbonate [cytoplasm] + S-glutathionyl-ethacrynic-acid [cytoplasm] + ursodeoxycholate [extracellular space] <-> hydrogencarbonate [extracellular space] + S-glutathionyl-ethacrynic-acid [extracellular space] + ursodeoxycholate [cytoplasm]
   Genes: SLCO1A2 [HGNC:10956]
   Evidence: PMID 11076394, 11076396, 14579113

44. Resistance-Nodulation-Cell Division (RND) TCDB:2.A.60.1.14
   hydrogencarbonate [cytoplasm] + tauroursodeoxycholate [extracellular space] + S-glutathionyl-ethacrynic-acid [cytoplasm] <-> hydrogencarbonate [extracellular space] + tauroursodeoxycholate [cytoplasm] + S-glutathionyl-ethacrynic-acid [extracellular space]
   Genes: SLCO1A2 [HGNC:10956]
   Evidence: PMID 11076394, 11076396, 14579113

45. Resistance-Nodulation-Cell Division (RND) TCDB:2.A.60.1.14
   hydrogencarbonate [cytoplasm] + glutathionate(1-) [cytoplasm] + tauroursodeoxycholate [extracellular space] <-> hydrogencarbonate [extracellular space] + glutathionate(1-) [extracellular space] + tauroursodeoxycholate [cytoplasm]
   Genes: SLCO1A2 [HGNC:10956]
   Evidence: PMID 11076394, 11076396, 14579113

46. Resistance-Nodulation-Cell Division (RND) TCDB:2.A.60.1.14
   hydrogencarbonate [cytoplasm] + tauroursodeoxycholate [extracellular space] + glutathionyl-leuc4 [cytoplasm] <-> hydrogencarbonate [extracellular space] + tauroursodeoxycholate [cytoplasm] + glutathionyl-leuc4 [extracellular space]
   Genes: SLCO1A2 [HGNC:10956]
   Evidence: PMID 11076394, 11076396, 14579113

47. Resistance-Nodulation-Cell Division (RND) TCDB:2.A.60.1.14
   hydrogencarbonate [cytoplasm] + tauroursodeoxycholate [extracellular space] + S-(2,4-dinitrophenyl)glutathione [cytoplasm] <-> hydrogencarbonate [extracellular space] + tauroursodeoxycholate [cytoplasm] + S-(2,4-dinitrophenyl)glutathione [extracellular space]
   Genes: SLCO1A2 [HGNC:10956]
   Evidence: PMID 11076394, 11076396, 14579113

48. Resistance-Nodulation-Cell Division (RND) TCDB:2.A.60.1.14
   hydrogencarbonate [cytoplasm] + glycoursodeoxycholate [extracellular space] + S-(2,4-dinitrophenyl)glutathione [cytoplasm] <-> hydrogencarbonate [extracellular space] + glycoursodeoxycholate [cytoplasm] + S-(2,4-dinitrophenyl)glutathione [extracellular space]
   Genes: SLCO1A2 [HGNC:10956]
   Evidence: PMID 11076394, 11076396, 14579113

49. Resistance-Nodulation-Cell Division (RND) TCDB:2.A.60.1.14
   hydrogencarbonate [cytoplasm] + glutathionate(1-) [cytoplasm] + glycoursodeoxycholate [extracellular space] <-> hydrogencarbonate [extracellular space] + glutathionate(1-) [extracellular space] + glycoursodeoxycholate [cytoplasm]
   Genes: SLCO1A2 [HGNC:10956]
   Evidence: PMID 11076394, 11076396, 14579113

50. Resistance-Nodulation-Cell Division (RND) TCDB:2.A.60.1.14
   hydrogencarbonate [cytoplasm] + glycoursodeoxycholate [extracellular space] + glutathionyl-leuc4 [cytoplasm] <-> hydrogencarbonate [extracellular space] + glycoursodeoxycholate [cytoplasm] + glutathionyl-leuc4 [extracellular space]
   Genes: SLCO1A2 [HGNC:10956]
   Evidence: PMID 11076394, 11076396, 14579113

51. Resistance-Nodulation-Cell Division (RND) TCDB:2.A.60.1.14
   hydrogencarbonate [cytoplasm] + glycoursodeoxycholate [extracellular space] + S-glutathionyl-ethacrynic-acid [cytoplasm] <-> hydrogencarbonate [extracellular space] + glycoursodeoxycholate [cytoplasm] + S-glutathionyl-ethacrynic-acid [extracellular space]
   Genes: SLCO1A2 [HGNC:10956]
   Evidence: PMID 11076394, 11076396, 14579113

52. Resistance-Nodulation-Cell Division (RND) TCDB:2.A.60.1.14
   hydrogencarbonate [cytoplasm] + S-glutathionyl-ethacrynic-acid [cytoplasm] + sulfoglycolithocholate(2-) [extracellular space] <-> hydrogencarbonate [extracellular space] + S-glutathionyl-ethacrynic-acid [extracellular space] + sulfoglycolithocholate(2-) [cytoplasm]
   Genes: SLCO1A2 [HGNC:10956]
   Evidence: PMID 11076394, 11076396, 14579113

53. Resistance-Nodulation-Cell Division (RND) TCDB:2.A.60.1.14
   hydrogencarbonate [cytoplasm] + glutathionate(1-) [cytoplasm] + sulfoglycolithocholate(2-) [extracellular space] <-> hydrogencarbonate [extracellular space] + glutathionate(1-) [extracellular space] + sulfoglycolithocholate(2-) [cytoplasm]
   Genes: SLCO1A2 [HGNC:10956]
   Evidence: PMID 11076394, 11076396, 14579113

54. Resistance-Nodulation-Cell Division (RND) TCDB:2.A.60.1.14
   hydrogencarbonate [cytoplasm] + glutathionyl-leuc4 [cytoplasm] + sulfoglycolithocholate(2-) [extracellular space] <-> hydrogencarbonate [extracellular space] + glutathionyl-leuc4 [extracellular space] + sulfoglycolithocholate(2-) [cytoplasm]
   Genes: SLCO1A2 [HGNC:10956]
   Evidence: PMID 11076394, 11076396, 14579113

55. Resistance-Nodulation-Cell Division (RND) TCDB:2.A.60.1.14
   hydrogencarbonate [cytoplasm] + S-(2,4-dinitrophenyl)glutathione [cytoplasm] + sulfoglycolithocholate(2-) [extracellular space] <-> hydrogencarbonate [extracellular space] + S-(2,4-dinitrophenyl)glutathione [extracellular space] + sulfoglycolithocholate(2-) [cytoplasm]
   Genes: SLCO1A2 [HGNC:10956]
   Evidence: PMID 11076394, 11076396, 14579113

56. Resistance-Nodulation-Cell Division (RND) TCDB:2.A.60.1.14
   hydrogencarbonate [cytoplasm] + S-(2,4-dinitrophenyl)glutathione [cytoplasm] + taurolithocholic acid sulfate(2-) [extracellular space] <-> hydrogencarbonate [extracellular space] + S-(2,4-dinitrophenyl)glutathione [extracellular space] + taurolithocholic acid sulfate(2-) [cytoplasm]
   Genes: SLCO1A2 [HGNC:10956]
   Evidence: PMID 11076394, 11076396, 14579113

57. Resistance-Nodulation-Cell Division (RND) TCDB:2.A.60.1.14
   hydrogencarbonate [cytoplasm] + glutathionate(1-) [cytoplasm] + taurolithocholic acid sulfate(2-) [extracellular space] <-> hydrogencarbonate [extracellular space] + glutathionate(1-) [extracellular space] + taurolithocholic acid sulfate(2-) [cytoplasm]
   Genes: SLCO1A2 [HGNC:10956]
   Evidence: PMID 11076394, 11076396, 14579113

58. Resistance-Nodulation-Cell Division (RND) TCDB:2.A.60.1.14
   hydrogencarbonate [cytoplasm] + glutathionyl-leuc4 [cytoplasm] + taurolithocholic acid sulfate(2-) [extracellular space] <-> hydrogencarbonate [extracellular space] + glutathionyl-leuc4 [extracellular space] + taurolithocholic acid sulfate(2-) [cytoplasm]
   Genes: SLCO1A2 [HGNC:10956]
   Evidence: PMID 11076394, 11076396, 14579113

59. Resistance-Nodulation-Cell Division (RND) TCDB:2.A.60.1.14
   hydrogencarbonate [cytoplasm] + S-glutathionyl-ethacrynic-acid [cytoplasm] + taurolithocholic acid sulfate(2-) [extracellular space] <-> hydrogencarbonate [extracellular space] + S-glutathionyl-ethacrynic-acid [extracellular space] + taurolithocholic acid sulfate(2-) [cytoplasm]
   Genes: SLCO1A2 [HGNC:10956]
   Evidence: PMID 11076394, 11076396, 14579113

60. Resistance-Nodulation-Cell Division (RND) TCDB:2.A.60.1.14
   hydrogencarbonate [cytoplasm] + sulfochenodeoxycholate [extracellular space] + S-glutathionyl-ethacrynic-acid [cytoplasm] <-> hydrogencarbonate [extracellular space] + sulfochenodeoxycholate [cytoplasm] + S-glutathionyl-ethacrynic-acid [extracellular space]
   Genes: SLCO1A2 [HGNC:10956]
   Evidence: PMID 11076394, 11076396, 14579113

61. Resistance-Nodulation-Cell Division (RND) TCDB:2.A.60.1.14
   hydrogencarbonate [cytoplasm] + bilirubin(2-) [extracellular space] + S-glutathionyl-ethacrynic-acid [cytoplasm] <-> hydrogencarbonate [extracellular space] + bilirubin(2-) [cytoplasm] + S-glutathionyl-ethacrynic-acid [extracellular space]
   Genes: SLCO1A2 [HGNC:10956]
   Evidence: PMID 11076396, 14579113

62. Resistance-Nodulation-Cell Division (RND) TCDB:2.A.60.1.14
   hydrogencarbonate [cytoplasm] + L-thyroxine [extracellular space] + S-glutathionyl-ethacrynic-acid [cytoplasm] <-> hydrogencarbonate [extracellular space] + L-thyroxine [cytoplasm] + S-glutathionyl-ethacrynic-acid [extracellular space]
   Genes: SLCO1A2 [HGNC:10956]
   Evidence: PMID 11076396, 14579113

63. Resistance-Nodulation-Cell Division (RND) TCDB:2.A.60.1.14
   hydrogencarbonate [cytoplasm] + 3,3',5-triiodo-L-thyronine [extracellular space] + S-glutathionyl-ethacrynic-acid [cytoplasm] <-> hydrogencarbonate [extracellular space] + 3,3',5-triiodo-L-thyronine [cytoplasm] + S-glutathionyl-ethacrynic-acid [extracellular space]
   Genes: SLCO1A2 [HGNC:10956]
   Evidence: PMID 11076396, 14579113

64. Resistance-Nodulation-Cell Division (RND) TCDB:2.A.60.1.14
   hydrogencarbonate [cytoplasm] + S-glutathionyl-ethacrynic-acid [cytoplasm] + 3,3',5'-triiodothyronine [extracellular space] <-> hydrogencarbonate [extracellular space] + S-glutathionyl-ethacrynic-acid [extracellular space] + 3,3',5'-triiodothyronine [cytoplasm]
   Genes: SLCO1A2 [HGNC:10956]
   Evidence: PMID 11076396, 14579113

65. Resistance-Nodulation-Cell Division (RND) TCDB:2.A.60.1.14
   hydrogencarbonate [cytoplasm] + glutathionate(1-) [cytoplasm] + 3,3',5'-triiodothyronine [extracellular space] <-> hydrogencarbonate [extracellular space] + glutathionate(1-) [extracellular space] + 3,3',5'-triiodothyronine [cytoplasm]
   Genes: SLCO1A2 [HGNC:10956]
   Evidence: PMID 11076394, 11076396, 14579113

66. Resistance-Nodulation-Cell Division (RND) TCDB:2.A.60.1.14
   hydrogencarbonate [cytoplasm] + glutathionyl-leuc4 [cytoplasm] + 3,3',5'-triiodothyronine [extracellular space] <-> hydrogencarbonate [extracellular space] + glutathionyl-leuc4 [extracellular space] + 3,3',5'-triiodothyronine [cytoplasm]
   Genes: SLCO1A2 [HGNC:10956]
   Evidence: PMID 11076396, 14579113

67. Resistance-Nodulation-Cell Division (RND) TCDB:2.A.60.1.14
   hydrogencarbonate [cytoplasm] + S-(2,4-dinitrophenyl)glutathione [cytoplasm] + 3,3',5'-triiodothyronine [extracellular space] <-> hydrogencarbonate [extracellular space] + S-(2,4-dinitrophenyl)glutathione [extracellular space] + 3,3',5'-triiodothyronine [cytoplasm]
   Genes: SLCO1A2 [HGNC:10956]
   Evidence: PMID 11076396, 14579113

68. Organic anion transporter 5 Utilized transport
   3,3',5'-triiodothyronine [extracellular space] <-> 3,3',5'-triiodothyronine [cytoplasm]
   Genes: SLC22A10 [HGNC:18057]
   Evidence: PMID 11023036, 12739169, 12856180, 12883891, 1554704, 18021224, 4553030, 793184, 8725559, 8781017

69. Resistance-Nodulation-Cell Division (RND) TCDB:2.A.60.1.14
   hydrogencarbonate [cytoplasm] + sulfochenodeoxycholate [extracellular space] + S-(2,4-dinitrophenyl)glutathione [cytoplasm] <-> hydrogencarbonate [extracellular space] + sulfochenodeoxycholate [cytoplasm] + S-(2,4-dinitrophenyl)glutathione [extracellular space]
   Genes: SLCO1A2 [HGNC:10956]
   Evidence: PMID 11076394, 11076396, 14579113

70. Resistance-Nodulation-Cell Division (RND) TCDB:2.A.60.1.14
   hydrogencarbonate [cytoplasm] + bilirubin(2-) [extracellular space] + S-(2,4-dinitrophenyl)glutathione [cytoplasm] <-> hydrogencarbonate [extracellular space] + bilirubin(2-) [cytoplasm] + S-(2,4-dinitrophenyl)glutathione [extracellular space]
   Genes: SLCO1A2 [HGNC:10956]
   Evidence: PMID 11076396, 14579113

71. Resistance-Nodulation-Cell Division (RND) TCDB:2.A.60.1.14
   hydrogencarbonate [cytoplasm] + L-thyroxine [extracellular space] + S-(2,4-dinitrophenyl)glutathione [cytoplasm] <-> hydrogencarbonate [extracellular space] + L-thyroxine [cytoplasm] + S-(2,4-dinitrophenyl)glutathione [extracellular space]
   Genes: SLCO1A2 [HGNC:10956]
   Evidence: PMID 11076396, 14579113

72. Resistance-Nodulation-Cell Division (RND) TCDB:2.A.60.1.14
   hydrogencarbonate [cytoplasm] + 3,3',5-triiodo-L-thyronine [extracellular space] + S-(2,4-dinitrophenyl)glutathione [cytoplasm] <-> hydrogencarbonate [extracellular space] + 3,3',5-triiodo-L-thyronine [cytoplasm] + S-(2,4-dinitrophenyl)glutathione [extracellular space]
   Genes: SLCO1A2 [HGNC:10956]
   Evidence: PMID 11076396, 14579113

73. Resistance-Nodulation-Cell Division (RND) TCDB:2.A.60.1.14
   hydrogencarbonate [cytoplasm] + prostaglandin E2(1-) [extracellular space] + S-(2,4-dinitrophenyl)glutathione [cytoplasm] <-> hydrogencarbonate [extracellular space] + prostaglandin E2(1-) [cytoplasm] + S-(2,4-dinitrophenyl)glutathione [extracellular space]
   Genes: SLCO1A2 [HGNC:10956]
   Evidence: PMID 11076396, 14579113

74. Resistance-Nodulation-Cell Division (RND) TCDB:2.A.60.1.5
   hydrogencarbonate [cytoplasm] + arachidonate [extracellular space] + S-(2,4-dinitrophenyl)glutathione [cytoplasm] <-> hydrogencarbonate [extracellular space] + arachidonate [cytoplasm] + S-(2,4-dinitrophenyl)glutathione [extracellular space]
   Genes: SLCO1B1 [HGNC:10959]
   Evidence: PMID 11076396, 14579113

75. Resistance-Nodulation-Cell Division (RND) TCDB:2.A.60.1.5
   hydrogencarbonate [cytoplasm] + leukotriene C4(2-) [extracellular space] + S-(2,4-dinitrophenyl)glutathione [cytoplasm] <-> hydrogencarbonate [extracellular space] + leukotriene C4(2-) [cytoplasm] + S-(2,4-dinitrophenyl)glutathione [extracellular space]
   Genes: SLCO1B1 [HGNC:10959]
   Evidence: PMID 11076396, 14579113

76. Resistance-Nodulation-Cell Division (RND) TCDB:2.A.60.1.5
   hydrogencarbonate [cytoplasm] + estrone 3-sulfate(1-) [extracellular space] + S-(2,4-dinitrophenyl)glutathione [cytoplasm] <-> hydrogencarbonate [extracellular space] + estrone 3-sulfate(1-) [cytoplasm] + S-(2,4-dinitrophenyl)glutathione [extracellular space]
   Genes: SLCO1B1 [HGNC:10959]
   Evidence: PMID 11076396, 14579113

77. Resistance-Nodulation-Cell Division (RND) TCDB:2.A.60.1.5
   hydrogencarbonate [cytoplasm] + dehydroepiandrosterone sulfate(1-) [extracellular space] + S-(2,4-dinitrophenyl)glutathione [cytoplasm] <-> hydrogencarbonate [extracellular space] + dehydroepiandrosterone sulfate(1-) [cytoplasm] + S-(2,4-dinitrophenyl)glutathione [extracellular space]
   Genes: SLCO1B1 [HGNC:10959]
   Evidence: PMID 11076396, 14579113

78. Resistance-Nodulation-Cell Division (RND) TCDB:2.A.60.1.5
   hydrogencarbonate [cytoplasm] + bis(beta-glucosyluronate)bilirubin [extracellular space] + S-(2,4-dinitrophenyl)glutathione [cytoplasm] <-> hydrogencarbonate [extracellular space] + bis(beta-glucosyluronate)bilirubin [cytoplasm] + S-(2,4-dinitrophenyl)glutathione [extracellular space]
   Genes: SLCO1B1 [HGNC:10959]
   Evidence: PMID 11076396, 14579113

79. Resistance-Nodulation-Cell Division (RND) TCDB:2.A.60.1.5
   hydrogencarbonate [cytoplasm] + leukotriene D4 [extracellular space] + S-(2,4-dinitrophenyl)glutathione [cytoplasm] <-> hydrogencarbonate [extracellular space] + leukotriene D4 [cytoplasm] + S-(2,4-dinitrophenyl)glutathione [extracellular space]
   Genes: SLCO1B1 [HGNC:10959]
   Evidence: PMID 11076396, 14579113

80. Resistance-Nodulation-Cell Division (RND) TCDB:2.A.60.1.5
   hydrogencarbonate [cytoplasm] + S-(2,4-dinitrophenyl)glutathione [cytoplasm] + 20-HETE(1-) [extracellular space] <-> hydrogencarbonate [extracellular space] + S-(2,4-dinitrophenyl)glutathione [extracellular space] + 20-HETE(1-) [cytoplasm]
   Genes: SLCO1B1 [HGNC:10959]
   Evidence: PMID 11076396, 14579113